Candidate Homo sapiens genes, from OCR of the figure and alias matching: IGF1, IGF1R, IRS1, IRS2, GRB2, PDK1, DEPTOR, RICTOR, MTOR, TSC2, TSC1, BAD, GSK3B
Candidate Mus musculus genes, from OCR of the figure and alias matching: ras, Irs1, Irs2, Grb2, Pdk1, Deptor, Rictor, Mtor, Tsc2, Tsc1, Bad

Caption: The insulin growth factor 1 (IGF-1) signaling pathway. IGF binding proteins (IGFBPs) modulate IGF -1 bioavailability. IGF -1 functions as a ligand to interact with IGF -1 receptor (IGF -1R) in the cellular membrane, which leads to autophosphorylation and recruitment of the adaptor proteins IRS-1, IRS-2, and Shc. The interaction of IRS-1 and IRS-2 with IGF -1R induces the activation of the class I phosphatidyl inositol 3’ kinase (PI3K). PI3K converts PIP2 to the lipid second messenger PIP3. AKT family of kinases is activated by PDK1 and by mTOR-containing complex mTORC2 resulting in the phosphorylation at Threonine 308 (Thr308) and Serine 473 (Ser473), respectively. Activated AKT then regulates downstream signaling molecules including Tuberous sclerosis protein 1/2 (TSC1/2) which inhibit mTORC1 complex and regulate S6K1/2 and 4EB-P1 phosphorylation, FOXO transcription factors, GSK-3β, p27, BAD, and BCL-2. These downstream molecules are involved in several cellular processes including protein synthesis, glucose metabolism and cell survival. In parallel, Shc activation induces the activation of the RAS/MAP kinase pathway, which results in increased cell proliferation.
Paper: Regulation of IGF -1 signaling by microRNAs. Hwa Jin Jung, et al. Front Genet. 2014;5:472. PMC4292735, F1
Pathway figure: Insulin growth factor 1 (IGF-1) signaling pathway
